Organism: Bos taurus
Source: PhosphoSitePlus regulatory sites

Modified sites with a known effect (2):
- T308 phosphorylation: KDGATMKtFCGTPEY | domain Pkinase | function: intracellular localization; enzymatic activity, induced | note: Translocation to the plasma membrane leads to phosphorylation. | PMID 12167717
- S473 phosphorylation: RPHFPQFsYSASATA | domain Pkinase_C | function: activity, induced; intracellular localization; enzymatic activity, induced | process: cell growth, altered | note: Translocation to the plasma membrane leads to phosphorylation. ; PI3K, Akt and mTOR activation are required for 5-HT-induced proliferatioin. Wortmanin LY294002 and NL-71-101 dose-dependently inhibited 5HT induced proliferation. | PMID 12167717; 16195541

Protein: AKT1 (AKT serine/threonine kinase 1)
Protein type: EC 2.7.11.1; KINASE; Kinase, protein; Oncoprotein; Protein kinase, AGC; Protein kinase, Ser/Thr (non-receptor)
UniProt: Q01314
